Target: LZTS1
Organism: Homo sapiens
Identifier: Q9Y250
Protein name: Leucine zipper putative tumor suppressor 1

Regulation collected from pathway and interaction resources:
- CDK1 (Cyclin-dependent kinase 1) acts on LZTS1 [HPRD, PhosphoPoint; PMID 11504921]
- CREB1 (Cyclic AMP-responsive element-binding protein 1) activates LZTS1 [SPIKE; PMID 20864035]
- Signalling regulators without a cited paper, each activates LZTS1: AURKC, CAMK2A, CHEK2, EPHA3, HASPIN, MAPK11, MAPK8, MARK2, NFIA, NFIB, NFIC, NFIX, SSB, STK26 [Wang]
- Binding partners, no direction known: EEF1G [HPRD, Lit-BM-17; PMID 11504921]

Intercellular roles and location: intracellular, plasma membrane